EC 2.7.7.13: mannose-1-phosphate guanylyltransferase (BRENDA) (part 4 of 4)
Reaction: GTP + alpha-D-mannose 1-phosphate = diphosphate + GDP-mannose

Crystal structure:
- comparison of structural models of the GDP-mannose diphosphorylases from human and Leishmania donovani. Residues Leu14, Val15, Ala60, Leu92 and Pro97 surround the hydrophobic bicycle of the nucleotide, while the amine groups of the latter interact with Glu88. The ribose ring belonging to the substrate is bound to protein residues Asn116 and Ser117. The magnesium ion is chelated by Asp118 and Asp226, and the diphosphate group makes electrostatic interactions with residues Arg21 and Lys31, which belong to the GGXGXRLXPLX5PK diphosphorylase signature; Leishmania donovani [Daligaux 2016]
- comparison of structural models of the GDP-mannose diphosphorylases from human and Leishmania donovani. The human active site is site very similar to the Leishmania donovani one. Leishmania donovani GDP-mannose diphosphorylase makes more interactions with its substrate than the human enzyme does; Homo sapiens [Daligaux 2016]
- enzyme in apo form, in complex with substrates mannose-1-phosphate, or with GTP, or bound to the end product GDP-Mannose and Mg2+, sitting drop vapour diffusion method, for apoenzyme: mixing of equal volumes of 20 mg/ml protein in 10 mM Tris, pH 8.0, 150 mM NaCl with reservoir solution containing 35% v/v 2-methyl-2,4-pentanediol, 0.1 M phosphate citrate, pH 7.5, for enzyme complexes: preincubation of 12.5 or 25 mg/ml protein in 10 mM HEPES, pH 7.5, 100 mM NaCl, 10 mM MgCl2, with a 16:1 alpha-D-mannose 1-phosphate or a 8:1 GTP and GDP-Man molar excess of ligand for 30 min at room temperature, protein to well solution ratio of 3:1, the well solution containing 30-35% 2-methyl-2,4-pentanediol, 0.1 M sodium acetate, pH 4.6, 20 mM MgCl2, or in a 2:1 ratio with weel solution containing 30% 2-methyl-2,4-pentanediol, 0.1 M sodium acetate, pH 5.0, 20 mM MgCl2, X-ray diffraction structure determination and analysis at 2.1-2.95 A resolution; Thermotoga maritima [Pelissier 2010]
- ligand-free enzyme, sitting drop vapor diffusion method, using 0.1 M bis-Tris pH 6.5, 25% (w/v) PEG 3350, 0.2 M lithium sulfate. Enzyme bound to GTP and D-mannose 1-phosphate, sitting drop vapor diffusion method, using 0.1 M magnesium formate, 15% (w/v) PEG 3350; Arabidopsis thaliana [Zhao 2016]

Cloning:
- cloning of cDNA; Trichoderma reesei [Kruszewska 1998]
- DNA and amino acid sequence determination and anaylsis, expression analysis and regulation of the expression, functional expression as GST-tagged enzyme in Escherichia coli strain BL21 under conditions suitable to reduce the formation of inclusion bodies using the vector pTgroE of the yeast Vig9 protein, overview; Saccharolobus solfataricus [Sacchetti 2004]
- expressed in Escherichia coli BL21 Codon Plus (DE3)-RIPL strain; Pyrococcus furiosus [Mizanur 2009]
- expressed in Escherichia coli BL21(DE3) cells; Burkholderia cepacia, Arabidopsis thaliana, Trypanosoma cruzi [Sousa 2007a, Zhao 2016, Zmuda 2019]
- expressed in Escherichia coli BL21(DE3) cells and Arabidopsis thaliana; Oryza sativa Japonica Group [Qin 2016b]
- expression in Agrobacterium tumefaciens; Arabidopsis thaliana [Siddique 2009]
- expression in Escherichia coli; Candida albicans, [Candida] glabrata, Helicobacter pylori, Burkholderia cepacia [Ohta 2000, Wu 2002, Sousa 2007b]
- expression in Escherichia coli strain BL21(DE3)pLysS; Salmonella enterica [Fey 1998]
- expression in of the His-tagged enzyme in Escherichia coli; Burkholderia cepacia [Sousa 2007b]
- expression of GST-fusion protein in Escherichia coli; Saccharomyces cerevisiae [Hashimoto 1997]
- expression of GST-GDPmannose pyrophosphorylase fusion protein in Escherichia coli; Sus scrofa [Ning 2000]
- expression of His-tagged enzyme in Escherichia coli strain Origami (DE3) pLysS; Thermotoga maritima [Pelissier 2010]
- expression of His6-tagged enzyme in Escherichia coli strain BL21(DE3)pLysS; Leishmania major [Lackovic 2010]
- expression of wild-type and several PMI-GMP mutants in algA mutant 8853; Pseudomonas aeruginosa [May 1994]
- fused to glutathione S-transferase, expression in Escherichia coli, TOP10F'; Saccharolobus solfataricus [Sacchetti 2004]
- gene Afsrb1, expression in Escherichia coli strain BL21(DE3); Aspergillus fumigatus [Jiang 2008]
- gene bceA, expression of the His-tagged enzyme in Escherichia coli strain BL21(DE3); Burkholderia cenocepacia [Sousa 2008]
- gene bceA, the gene is part of the Burkholderia cepacia IST408 exopolysaccharide biosynthetic cluster, physical organization, unrooted phylogenetic tree, DNA and amino acid sequence determination, analysis, and comparisons, overview. Expression of the His-tagged enzyme in Escherichia coli strain BL21(DE3); Burkholderia cepacia [Sousa 2007a]
- gene GMP3, DNA and amino acid sequence determination and analysis, located on chromosome 3, quantitative real-time RT-PCR expression analysis,; Solanum lycopersicum [Zhang 2013a]
- gene MPG1, recombinant overexpression in Solanum lycopersicum ripe, fruits show enhanced L-ascorbate levels; Saccharomyces cerevisiae [Cronje 2012]
- gene OsVTC1-1, DNA and amino acid sequence determination and analysis, sequence comparisons, phylogenetic analysis, recombinant expression of His-tagged enzyme in Escherichia coli strain BL21(DE3); Oryza sativa Japonica Group [Qin 2016a]
- gene OsVTC1-3, DNA and amino acid sequence determination and analysis, sequence comparisons, phylogenetic analysis, recombinant expression of His-tagged enzyme in Escherichia coli strain BL21(DE3); Oryza sativa Japonica Group [Qin 2016a]
- gene OsVTC1-8, DNA and amino acid sequence determination and analysis, sequence comparisons, phylogenetic analysis, recombinant expression of His-tagged enzyme in Escherichia coli strain BL21(DE3); Oryza sativa Japonica Group [Qin 2016a]
- gene PH0925, recombinant expression of His-tagged enzyme PH0925 in Escherichia coli strain BL21-Codon Plus(DE3)-RIL; Pyrococcus horikoshii [Akutsu 2015]
- genes OsMPG1, OsMPG2, OsMPG3 and OsMPG4, DNA and amino acid sequence, chromosomal locations, and alternative spliced forms determination and analysis, genetic organization, genomic distribution of MPG genes on rice chromosomes, and phylogenetic analysis, expression analysis, recombinant expression of GFP-tagged full-length MPG1 in Nicotiana tabacum using the Agrobacterium tumefaciens, strain LBA4404, transfection system. Functional complementation of yeast MPG1 YDL055C mutant by expression of OsMPG1, OsMPG2, OsMPG3 and OsMPG4 genes; Oryza sativa [Kumar 2012]
- His tagged version expressed in Escherichia coli BL21; Trypanosoma brucei [Denton 2010]
- His-tagged version expressed in Escherichia coli BL21(DE3); Leptospira interrogans serovar Copenhageni [Asencion Diez 2010]
- overexpression in Escherichia coli; Salmonella enterica [Elling 1996]
- overexpression reveals changes in cell wall assembly, restores defects in O-glycosylation, but not those in N-glycosylation, that occur in Kluyveromyces lactis cells depleted for the hexokinase Rag5p, overexpression also enhances heterologous protein secretion in Kluyveromyces lactis; Kluyveromyces lactis [Uccelletti 2005]
- recombinant functional overexpression of Saccharomyces cerevisiae gene MPG1 in Solanum lycopersicum, fruits show 17-31fold enhanced enzyme activity and L-ascorbate levels; Solanum lycopersicum [Cronje 2012]

Purification:
- acid treatment, protamine sulfate, ammonium sulfate, DEAE-cellulose, Sephadex G-200, hydroxylapatite, Blue Sepharose; Sus scrofa [Szumilo 1993]
- affinity chromatography using Talon-Co2+ resin, gel filtration; Leptospira interrogans serovar Copenhageni [Asencion Diez 2010]
- batch absorption to nickel-agarose; Trypanosoma brucei [Denton 2010]
- Biogel, Q-Sepharose, Sephacryl-200; Pseudomonas aeruginosa [Shinabarger 1991]
- blue-Sepharose, DEAE-Sepharose, phenyl-Sepharose, agarose-GTP affinity chromatography; Sus scrofa [Smoot 1985]
- DEAE-52, ammonium sulfate, propyl-agarose, methyl-agrose, Sephadex G-200, hydroxyapatite; Mycolicibacterium smegmatis [Ning 1999]
- GST-fusion protein, glutathione-Sepharose 4B beads; Saccharomyces cerevisiae [Hashimoto 1997]
- Hi-Trap column chromatography; Burkholderia cepacia [Sousa 2007a]
- HIS-Select nickel affinity gel chromatography; Oryza sativa Japonica Group [Qin 2016b]
- HisTrap Ni affinity column chromatography and Superdex 200 gel filtration; Trypanosoma cruzi [Zmuda 2019]
- Ni-affinity column; Pyrococcus furiosus [Mizanur 2009]
- Ni-NTA column chromatography, and Superdex 200 gel filtration; Arabidopsis thaliana [Zhao 2016]
- protamine sulfate, Sephadex G-25, DEAE-cellulose; Arthrobacter sp. [Preiss 1964]
- recombinant enzyme from Escherichia coli strain BL21(DE3); Aspergillus fumigatus [Jiang 2008]
- recombinant enzyme from Escherichia coli to homogeneity by glutathione sepharose affinity chromatography; Saccharolobus solfataricus [Sacchetti 2004]
- recombinant enzyme, Ni-nitrilotriacetic acid column, Superdex 200; Helicobacter pylori [Wu 2002]
- recombinant enzyme, Q-Sepharose FF, Phenyl-Sepharose, diafiltration, Sephadex G 75, Sephadex G 200, ammonium sulfate; Salmonella enterica [Elling 1996]
- recombinant enzyme, ultrafiltration, Q-Sepharose; Salmonella enterica [Fey 1998]
- recombinant His-tagged enzyme from Escherichia coli strain BL21(DE3) by nickel affinity chromatography; Burkholderia cepacia, Oryza sativa Japonica Group [Sousa 2007a, Qin 2016a]
- recombinant His-tagged enzyme from Escherichia coli strain BL21(DE3) by nickel affinity chromatography to homogeneity; Burkholderia cenocepacia [Sousa 2008]
- recombinant His-tagged enzyme from Escherichia coli strain Origami (DE3) pLysS by nickel affinity chromatography and gel filtration; Thermotoga maritima [Pelissier 2010]
- recombinant His-tagged PH0925 protein from Escherichia coli strain BL21-Codon Plus(DE3)-RIL by nickel affinity chromatography; Pyrococcus horikoshii [Akutsu 2015]
- recombinant His6-tagged enzyme from Escherichia coli strain BL21(DE3)pLysS by metal affinity chromatograhy; Leishmania major [Lackovic 2010]

Renaturation:
- to homogeneity; Saccharolobus solfataricus [Sacchetti 2004]

Application:
- agriculture (over-expression of isoform Gmp3 increases total L-ascorbic acid contents and enhances the tolerance to oxidative stress in tomato. Knock-down of Gmp3 significantly decreases L-ascorbic acid contents below the threshold level and alters the phenotype of tomato plants with lesions and further senescence); Solanum tuberosum [Zhang 2013a]
- drug development (the enzyme is a potential target for antimicrobial drug design, i.e. in the treatment of cystic fibrosis caused by Burkholderia cenocepacia); Burkholderia cenocepacia [Sousa 2008]
- drug development (the enzyme is a target for inhibitor design for anti-leishmanial therapy); Leishmania infantum [Pomel 2012]
- medicine (mutations in GMPPB can result in muscular dystrophy variants with hypoglycosylated alpha--dystroglycan. Muscle biopsies of affected individuals and available fibroblasts display reduced alpha-dystroglycan glycosylation. Five of the identified missense mutations cause formation of aggregates in the cytoplasm or near membrane protrusions); Homo sapiens [Carss 2013b]
- medicine (mutations in guanosine diphosphate mannose diphosphorylase B (GMPPB) can result in muscular dystrophy variants with hypoglycosylated alpha-dystroglycan. Reduced alpha-dystroglycan glycosylation is found in the muscle biopsies of individuals suffering from congenital and limb-girdle muscular dystrophies and in available fibroblasts. Overexpression of wild-type GMPPB in fibroblasts from an affected individual partially restored glycosylation of alpha-dystroglycan. Wild-type GMPPB localizes to the cytoplasm, but five of the identified missense mutations cause formation of aggregates in the cytoplasm or near membrane protrusions); Homo sapiens [Carss 2013a]
- medicine (mutations in guanosine diphosphate mannose diphosphorylase GMPPB can result in muscular dystrophy variants with hypoglycosylated alpha-dystroglycan. Produkt GDP-mannose is required for O-mannosylation of proteins, including alpha-dystroglycan, and it is the substrate of cytosolic mannosyltransferases. In the muscle biopsies of affected individuals and in available fibroblasts, reduced alpha-dystroglycan glycosylation is found. Overexpression of wild-type GMPPB in fibroblasts from an affected individual partially restores glycosylation of alpha-dystroglycan. Whereas wild-type GMPPB localizes to the cytoplasm, five of the identified missense mutations cause formation of aggregates in the cytoplasm or near membrane protrusions); Homo sapiens [Carss 2013a]
- synthesis (an N-acetylhexosamine 1-kinase from Bifidobacterium infantis (NahK_15697), a guanosine 5'-diphosphate (GDP)-mannose pyrophosphorylase from Pyrococcus furiosus (PFManC), and an Escherichia coli inorganic pyrophosphatase (EcPpA) are used efficiently for a one-pot three enzyme synthesis of GDP-mannose, GDP-glucose, their derivatives, and GDP-talose from simple monosaccharides and derivatives in preparative scale); Pyrococcus furiosus [Li 2013]
- synthesis (enzyme can be used for the synthesis of GDPmannose deoxy derivatives); Salmonella enterica [Watt 2000]

Names used:
- bifunctional protein (type II PMI family) with phosphomannose isomerase (PMI, EC 5.3.1.8) and GDP-mannose pyrophosphorylase (GMP, EC 2.7.7.13) activities; Burkholderia cepacia [Sousa 2007b]
- cf. EC 2.7.7.37 and EC 2.7.7.34; Pyrococcus horikoshii [Akutsu 2015]
- BceA; Burkholderia cepacia [Sousa 2007b]
- BceA (bifunctional protein with phosphomannose isomerase and GDP-mannose pyrophosphorylase activities); Burkholderia cepacia [Sousa 2007a]
- BceA(J) protein; Burkholderia cenocepacia [Sousa 2008]
- BceAJ; Burkholderia cenocepacia [Sousa 2008]
- CYT1; Arabidopsis thaliana [Zhao 2016]
- GDP-alpha-D-mannose pyrophosphorylase; Salmonella enterica [Elling 1996]
- GDP-D-mannose pyrophosphorylase; Burkholderia cepacia, Malpighia glabra, Burkholderia cenocepacia, Oryza sativa Japonica Group, Solanum tuberosum, Solanum lycopersicum, Arabidopsis thaliana [Sousa 2007a, Badejo 2007a, Sousa 2008, Qin 2016a, Zhang 2013a, Qin 2016b, Zhao 2016]
- GDP-Man pyrophosphorylase; Saccharolobus solfataricus, Arabidopsis thaliana [Sacchetti 2004, Dowdle 2007]
- GDP-mannose pyrophosphorylase; Kluyveromyces lactis, Saccharolobus solfataricus, Aspergillus fumigatus, Arabidopsis thaliana, Leptospira interrogans serovar Copenhageni, Leishmania major, Salmonella enterica, Solanum lycopersicum, Saccharomyces cerevisiae, Pyrococcus furiosus, Oryza sativa Japonica Group, Homo sapiens, Burkholderia cepacia, Trypanosoma cruzi, Leishmania donovani, Leishmania mexicana [Uccelletti 2005, Sacchetti 2004, Jiang 2008, Siddique 2009, Asencion Diez 2010, Barth 2010, Qin 2008, Lackovic 2010, Zou 2012, Kempinski 2011, Cronje 2012, Li 2013, Qin 2016a, Carss 2013b, Qin 2016b, Sousa 2007b, Zmuda 2019, Pomel 2019]
- GDP-mannose pyrophosphorylase (type II phosphomannose isomerase, bifunctional phosphomannose isomerase/GDP-mannose pyrophosphorylase (manC), with both PMI (E.C. 5.3.1.8) and GMP (E.C.2.7.7.13) activities); Pyrococcus furiosus [Mizanur 2009]
- GDP-mannose pyrophosphorylase B; Homo sapiens [Carss 2013a]
- GDP-ManPP; Salmonella enterica [Zou 2012]
- GDP-MP; Leishmania major, Leishmania infantum, Trypanosoma cruzi, Homo sapiens, Leishmania donovani, Leishmania mexicana [Lackovic 2010, Pomel 2012, Zmuda 2019, Pomel 2019]
- GDPMan pyrophosphorylase; Pyrococcus horikoshii [Gogoi 2020]
- GMP; Solanum lycopersicum [Zhang 2013a]
- GMP3; Solanum tuberosum, Solanum lycopersicum [Zhang 2013a, Zhang 2013b]
- GMPase; Arabidopsis thaliana, Solanum lycopersicum, Saccharomyces cerevisiae, Oryza sativa Japonica Group [Kempinski 2011, Cronje 2012, Qin 2016a, Qin 2016b]
- GMPBB; Homo sapiens [Carss 2013a]
- GMPP; Saccharolobus solfataricus, Aspergillus fumigatus, Arabidopsis thaliana [Sacchetti 2004, Jiang 2008, Zhao 2016]
- GMPP1; Oryza sativa Japonica Group [Qin 2016a]
- GMPP2; Oryza sativa Japonica Group [Qin 2016a]
- GMPP3; Oryza sativa Japonica Group [Qin 2016a]
- GMPPB; Homo sapiens, Danio rerio [Carss 2013a, Daligaux 2016, Carss 2013b]
- GTP-alpha-D-Man-1-P guanylyltransferase; Saccharolobus solfataricus [Sacchetti 2004]
- guanidine diphosphomannose pyrophosphorylase; Trypanosoma brucei [Denton 2010]
- guanidine diphosphomannose pyrophoyphorylase; Saccharolobus solfataricus [Sacchetti 2004]
- guanosine 5'-diphosphate-mannose pyrophosphorylase; Pyrococcus furiosus [Li 2013]
- guanosine diphosphate mannose pyrophosphorylase; Homo sapiens [Carss 2013b]
- guanosine diphosphate mannose pyrophosphorylase B; Homo sapiens [Carss 2013a]
- guanosine diphosphate-mannose pyrophosphorylase; Trypanosoma cruzi [Zmuda 2019]
- guanosine-diphospho-D-mannose pyrophosphorylase; Thermotoga maritima, Leishmania infantum [Pelissier 2010, Pomel 2012]
- LDBPK_230120; Leishmania donovani [Daligaux 2016]
- Man-1-PGTase; Pyrococcus horikoshii [Akutsu 2015]
- mannose 1-phosphate guanyltransferase; Pyrococcus horikoshii [Gogoi 2020]
- mannose-1-phosphate guanyl transferase; Oryza sativa [Kumar 2012]
- mannose-1-phosphate guanyltransferase beta; Danio rerio [Carss 2013a]
- mannose-1-phosphate guanylyltransferase; Leptospira interrogans serovar Copenhageni, Pyrococcus horikoshii [Asencion Diez 2010, Akutsu 2015]
- MPG; Oryza sativa [Kumar 2012]
- MPG transferase; Trichoderma reesei [Kruszewska 1998]
- multiple sugar-1-P NTase; Pyrococcus horikoshii [Akutsu 2015]
- NDP-sugar pyrophosphorylase; Pyrococcus horikoshii [Gogoi 2020]
- NSPase; Pyrococcus horikoshii [Gogoi 2020]
- Os01g0847200; Oryza sativa Japonica Group [Qin 2016a]
- Os03g0268400; Oryza sativa Japonica Group [Qin 2016a]
- OsVTC1-1; Oryza sativa Japonica Group [Qin 2016a]
- OsVTC1-3; Oryza sativa Japonica Group [Qin 2016a]
- OsVTC1-8; Oryza sativa Japonica Group [Qin 2016a]
- PFManC; Pyrococcus furiosus [Li 2013]
- PH0925; Pyrococcus horikoshii [Akutsu 2015, Gogoi 2020]
- PH0925 protein; Pyrococcus horikoshii [Akutsu 2015]
- PIM-GMP [May 1994, Shinabarger 1991]
- RfbM; Salmonella enterica [Elling 1996]
- RfbM (enzyme is encoded by the rfbM gene); Salmonella enterica [Elling 1996]
- VCT1-1; Oryza sativa Japonica Group [Qin 2016a]
- VCT1-3; Oryza sativa Japonica Group [Qin 2016a]
- VTC1 (gene name, vitamin C defective 1); Arabidopsis thaliana [Zhao 2016]
- VTC1-1; Oryza sativa Japonica Group [Qin 2016a]
- VTC1-1 (isoform); Oryza sativa Japonica Group [Qin 2016b]
- VTC1-3; Oryza sativa Japonica Group [Qin 2016a]
- VTC1-3 (isoform); Oryza sativa Japonica Group [Qin 2016b]

References:
[May 1994] May, T.B.; Shinabarger, D.; Boyd, A.; Chakrabarty, A.M. Identification of amino acid residues involved in the activity of phosphomannose isomerase-guanosine 5'-diphospho-D-mannose pyrophosphorylase. A bifunctional enzyme in the alginate biosynthetic pathway of Pseudomonas aeruginosa (1994), J. Biol. Chem., 269, 4872-4877.
[Shinabarger 1991] Shinabarger, D.; Berry, A.; May, T.B.; Rothmel, R.; Fialho, A.; Chakrabarty, A.M. Purification and characterization of phosphomannose isomerase-guanosine diphospho-D-mannose pyrophosphorylase. A bifunctional enzyme in the alginate biosynthetic pathway of Pseudomonas aeruginosa (1991), J. Biol. Chem., 266, 2080-2088.
[Elling 1996] Elling, L.; Ritter, J.E.; Verseck, S. Expression, purification and characterization of recombinant phosphomannomutase and GDP-alpha-D-mannose pyrophosphorylase from Salmonella enterica, group B, for the synthesis of GDP-alpha-D-mannose from D-mannose (1996), Glycobiology, 6, 591-597.
[Preiss 1964] Preiss, J.; Wood, E. Sugar nucleotide reactions in Arthrobacter. I. Guanosine diphosphate mannose pyrophosphorylase: purification and properties (1964), J. Biol. Chem., 239, 3119-3126.
[Szumilo 1993] Szumilo, T.; Drake, R.R.; York, J.L.; Elbein, A.D. GDP-mannose pyrophosphorylase. Purification to homogeneity, properties, and utilization to prepare photoaffinity analogs (1993), J. Biol. Chem., 268, 17943-17950.
[Smoot 1985] Smoot, J.W.; Serif, G.S. Purification of GTP:alpha-D-mannose-1-phosphate guanyltransferase (1985), Eur. J. Biochem., 148, 83-87.
[Hashimoto 1997] Hashimoto, H.; Sakakibara, A.; Yamasaki, M.; Yoda, K. Saccharomyces cerevisiae VIG9 encodes GDP-mannose pyrophosphorylase, which is essential for protein glycosylation (1997), J. Biol. Chem., 272, 16308-16314.
[Fey 1998] Fey, S.; Elling, L.; Kragl, U. The cofactor Mg2+ - a key switch for effective continuous enzymic production of GDP-mannose using recombinant GDP-mannose pyrophosphorylase (1998), Carbohydr. Res., 305, 475-481.
[Kruszewska 1998] Kruszewska, J.S.; Saloheimo, M.; Penttila, M.; Palamarczyk, G. Isolation of a Trichoderma reesei cDNA encoding GTP: a-D-mannose-1-phosphate guanyltransferase involved in early steps of protein glycosylation (1998), Curr. Genet., 33, 445-450.
[Ning 1999] Ning, B.; Elbein, A.D. Purification and properties of mycobacterial GDP-mannose pyrophosphorylase (1999), Arch. Biochem. Biophys., 362, 339-345.
[Ohta 2000] Ohta, A.; Chibana, H.; Arisawa, M.; Sudoh, M. The VIG9 gene products from the human pathogenic fungi Candida albicans and Candida glabrata encode GDP-mannose pyrophosphorylase (2000), Biochim. Biophys. Acta, 1475, 265-272.
[Ning 2000] Ning, B.; Elbein, A.D. Cloning, expression and characterization of the pig liver GDP-mannose pyrophosphorylase: evidence that GDP-mannose and GDP-Glc pyrophosphorylases are different proteins (2000), Eur. J. Biochem., 267, 6866-6874.
[Watt 2000] Watt, G.M.; Flitsch, S.L.; Fey, S.; Elling, L.; Kragl, U. The preparation of deoxy derivatives of mannose-1-phosphate and their substrate specificity towards recombinant GDP-mannose pyrophosphorylase from Salmonella enterica, group B (2000), Tetrahedron, 11, 621-628.
[Wu 2002] Wu, B.; Zhang, Y.; Zheng, R.; Guo, C.; Wang, P.G. Bifunctional phosphomannose isomerase/GDP-D-mannose pyrophosphorylase is the point of control for GDP-D-mannose biosynthesis in Helicobacter pylori (2002), FEBS Lett., 519, 87-92.
[Uccelletti 2005] Uccelletti, D.; Staneva, D.; Rufini, S.; Venkov, P.; Palleschi, C. Enhanced secretion of heterologous proteins in Kluyveromyces lactis by overexpression of the GDP-mannose pyrophosphorylase, KlPsa1p (2005), FEMS Yeast Res., 5, 735-746.
[Sacchetti 2004] Sacchetti, S.; Bartolucci, S.; Rossi, M.; Cannio, R. Identification of a GDP-mannose pyrophosphorylase gene from Sulfolobus solfataricus (2004), Gene, 332, 149-157.
[Sousa 2007a] Sousa, S.A.; Moreira, L.M.; Wopperer, J.; Eberl, L.; Sa-Correia, I.; Leitao, J.H. The Burkholderia cepacia bceA gene encodes a protein with phosphomannose isomerase and GDP-D-mannose pyrophosphorylase activities (2007), Biochem. Biophys. Res. Commun., 353, 200-206.
[Dowdle 2007] Dowdle, J.; Ishikawa, T.; Gatzek, S.; Rolinski, S.; Smirnoff, N. Two genes in Arabidopsis thaliana encoding GDP-l-galactose phosphorylase are required for ascorbate biosynthesis and seedling viability (2007), Plant J., 52, 673689.
[Badejo 2007a] Badejo, A.A.; Jeong, S.T.; Goto-Yamamoto, N.; Esaka, M. Cloning and expression of GDP-d-mannose pyrophosphorylase gene and ascorbic acid content of acerola (Malpighia glabra L.) fruit at ripening stages (2007), Plant Physiol. Biochem., 45, 665-672.
[Sousa 2008] Sousa, S.A.; Moreira, L.M.; Leitao, J.H. Functional analysis of the Burkholderia cenocepacia J2315 BceAJ protein with phosphomannose isomerase and GDP-D-mannose pyrophosphorylase activities (2008), Appl. Microbiol. Biotechnol., 80, 1015-1022.
[Mizanur 2009] Mizanur, R.M.; Pohl, N.L.B. Phosphomannose isomerase/GDP-mannose pyrophosphorylase from Pyrococcus furiosus: a thermostable biocatalyst for the synthesis of guanidinediphosphate-activated and mannose-containing sugar nucleotides (2009), Org. Biomol. Chem., 7, 2135-2139.
[Jiang 2008] Jiang, H.; Ouyang, H.; Zhou, H.; Jin, C. GDP-mannose pyrophosphorylase is essential for cell wall integrity, morphogenesis and viability of Aspergillus fumigatus (2008), Microbiology, 154, 2730-2739.
[Siddique 2009] Siddique, S.; Endres, S.; Atkins, J.M.; Szakasits, D.; Wieczorek, K.; Hofmann, J.; Blaukopf, C.; Urwin, P.E.; Tenhaken, R.; Grundler, F.M.; Kreil, D.P.; Bohlmann, H. Myo-inositol oxygenase genes are involved in the development of syncytia induced by Heterodera schachtii in Arabidopsis roots (2009), New Phytol., 184, 457-472.
[Asencion Diez 2010] Asencion Diez, M.D.; Demonte, A.; Giacomelli, J.; Garay, S.; Rodrigues, D.; Hofmann, B.; Hecht, H.J.; Guerrero, S.A.; Iglesias, A.A. Functional characterization of GDP-mannose pyrophosphorylase from Leptospira interrogans serovar Copenhageni (2010), Arch. Microbiol., 192, 103-114.
[Denton 2010] Denton, H.; Fyffe, S.; Smith, T.K. GDP-Mannose pyrophosphorylase is essential in the bloodstream form of Trypanosoma brucei (2010), Biochem. J., 425, 603-614.
[Barth 2010] Barth, C.; Gouzd, Z.A.; Steele, H.P.; Imperio, R.M. A mutation in GDP-mannose pyrophosphorylase causes conditional hypersensitivity to ammonium, resulting in Arabidopsis root growth inhibition, altered ammonium metabolism, and hormone homeostasis (2010), J. Exp. Bot., 61, 379-394.
[Qin 2008] Qin, C.; Qian, W.; Wang, W.; Wu, Y.; Yu, C.; Jiang, X.; Wang, D.; Wu, P. GDP-mannose pyrophosphorylase is a genetic determinant of ammonium sensitivity in Arabidopsis thaliana (2008), Proc. Natl. Acad. Sci. USA, 105, 18308-18313.
[Lackovic 2010] Lackovic, K.; Parisot, J.P.; Sleebs, N.; Baell, J.B.; Debien, L.; Watson, K.G.; Curtis, J.M.; Handman, E.; Street, I.P.; Kedzierski, L. Inhibitors of Leishmania GDP-mannose pyrophosphorylase identified by high-throughput screening of small-molecule chemical library (2010), Antimicrob. Agents Chemother., 54, 1712-1719.
[Zou 2012] Zou, L.; Zheng, R.B.; Lowary, T.L. Studies on the substrate specificity of a GDP-mannose pyrophosphorylase from Salmonella enterica (2012), Beilstein J. Org. Chem., 8, 1219-1226.
[Pelissier 2010] Pelissier, M.C.; Lesley, S.A.; Kuhn, P.; Bourne, Y. Structural insights into the catalytic mechanism of bacterial guanosine-diphospho-D-mannose pyrophosphorylase and its regulation by divalent ions (2010), J. Biol. Chem., 285, 27468-27476.
[Pomel 2012] Pomel, S.; Rodrigo, J.; Hendra, F.; Cave, C.; Loiseau, P.M. In silico analysis of a therapeutic target in Leishmania infantum: the guanosine-diphospho-D-mannose pyrophosphorylase (2012), Parasite, 19, 63-70.
[Kempinski 2011] Kempinski, C.F.; Haffar, R.; Barth, C. Toward the mechanism of NH4+ sensitivity mediated by Arabidopsis GDP-mannose pyrophosphorylase (2011), Plant Cell Environ., 34, 847-858.
[Kumar 2012] Kumar, R.; Mustafiz, A.; Sahoo, K.K.; Sharma, V.; Samanta, S.; Sopory, S.K.; Pareek, A.; Singla-Pareek, S.L. Functional screening of cDNA library from a salt tolerant rice genotype Pokkali identifies mannose-1-phosphate guanyl transferase gene (OsMPG1) as a key member of salinity stress response (2012), Plant Mol. Biol., 79, 555-568.
[Cronje 2012] Cronje, C.; George, G.M.; Fernie, A.R.; Bekker, J.; Kossmann, J.; Bauer, R. Manipulation of L-ascorbic acid biosynthesis pathways in Solanum lycopersicum: elevated GDP-mannose pyrophosphorylase activity enhances L-ascorbate levels in red fruit (2012), Planta, 235, 553-564.
[Li 2013] Li, L.; Liu, Y.; Wan, Y.; Li, Y.; Chen, X.; Zhao, W.; Wang, P.G. Efficient enzymatic synthesis of guanosine 5'-diphosphate-sugars and derivatives (2013), Org. Lett., 15, 5528-5530.
[Akutsu 2015] Akutsu, J.; Zhang, Z.; Morita, R.; Kawarabayasi, Y. Identification and characterization of a thermostable bifunctional enzyme with phosphomannose isomerase and sugar-1-phosphate nucleotidylyltransferase activities from a hyperthermophilic archaeon, Pyrococcus horikoshii OT3 (2015), Extremophiles, 19, 1077-1085.
[Carss 2013a] Carss, K.J.; Stevens, E.; Foley, A.R.; Cirak, S.; Riemersma, M.; Torelli, S.; Hoischen, A.; Willer, T.; van Scherpenzeel, M.; Moore, S.A.; Messina, S.; Bertini, E.; Boennemann, C.G.; Abdenur, J.E.; Grosmann, C.M.; Kesari, A.; Punetha, J.; Quinlivan, R.; Waddell, L.B.; Young, H.K.; Wraige, E.; Yau, S.; Bro, L. et al. Mutations in GDP-mannose pyrophosphorylase B cause congenital and limb-girdle muscular dystrophies associated with hypoglycosylation of alpha-dystroglycan (2013), Am. J. Hum. Genet., 93, 29-41.
[Daligaux 2016] Daligaux, P.; Bernadat, G.; Tran, L.; Cave, C.; Loiseau, P.; Pomel, S.; Ha-Duong, T. Comparative study of structural models of Leishmania donovani and human GDP-mannose pyrophosphorylases (2016), Eur. J. Med. Chem., 107, 109-118.
[Qin 2016a] Qin, H.; Deng, Z.; Zhang, C.; Wang, Y.; Wang, J.; Liu, H.; Zhang, Z.; Huang, R.; Zhang, Z. Rice GDP-mannose pyrophosphorylase OsVTC1-1 and OsVTC1-3 play different roles in ascorbic acid synthesis (2016), Plant Mol. Biol., 90, 317-327.
[Zhang 2013a] Zhang, C.; Ouyang, B.; Yang, C.; Zhang, X.; Liu, H.; Zhang, Y.; Zhang, J.; Li, H.; Ye, Z. Reducing AsA leads to leaf lesion and defence response in knock-down of the AsA biosynthetic enzyme GDP-D-mannose pyrophosphorylase gene in tomato plant (2013), PLoS ONE, 8, e61987.
[Carss 2013b] Carss, K.J.; Stevens, E.; Foley, A.R.; Cirak, S.; Riemersma, M.; Torelli, S.; Hoischen, A.; Willer, T.; van Scherpenzeel, M.; Moore, S.A.; Messina, S.; Bertini, E.; Boennemann, C.G.; Abdenur, J.E.; Grosmann, C.M.; Kesari, A.; Punetha, J.; Quinlivan, R.; Waddell, L.B.; Young, H.K.; Wraige, E.; Yau, S.; et, al. Mutations in GDP-mannose pyrophosphorylase B cause congenital and limb-girdle muscular dystrophies associated with hypoglycosylation of alpha-dystroglycan (2013), Am. J. Hum. Genet., 93, 29-41 .
[Qin 2016b] Qin, H.; Deng, Z.; Zhang, C.; Wang, Y.; Wang, J.; Liu, H.; Zhang, Z.; Huang, R.; Zhang, Z. Rice GDP-mannose pyrophosphorylase OsVTC1-1 and OsVTC1-3 play different roles in ascorbic acid synthesis (2016), Plant Mol. Biol., 90, 317-327 .
[Zhang 2013b] Zhang, C.; Ouyang, B.; Yang, C.; Zhang, X.; Liu, H.; Zhang, Y.; Zhang, J.; Li, H.; Ye, Z. Reducing AsA leads to leaf lesion and defence response in knock-down of the AsA biosynthetic enzyme GDP-D-mannose pyrophosphorylase gene in tomato plant (2013), PLoS ONE, 8, e61987 .
[Sousa 2007b] Sousa, S.A.; Moreira, L.M.; Wopperer, J.; Eberl, L.; Sa-Correira, I.; Leitao, J.H. The Burkholderia cepacia bceA gene encodes a protein with phosphomannose isomerase and GDP-D-mannose pyrophosphorylase activities (2007), Biochem. Biophys. Res. Commun., 353, 200-206 .
[Zhao 2016] Zhao, S.; Liu, L. Expression and crystallographic studies of the Arabidopsis thaliana GDP-D-mannose pyrophosphorylase VTC1 (2016), Acta Crystallogr. Sect. F, 72, 795-798 .
[Zmuda 2019] Zmuda, F.; Shepherd, S.; Ferguson, M.; Gray, D.; Torrie, L.; De Rycker, M. Trypanosoma cruzi phosphomannomutase and guanosine diphosphate-mannose pyrophosphorylase ligandability assessment (2019), Antimicrob. Agents Chemother., 63, e01082-19 .
[Pomel 2019] Pomel, S.; Mao, W.; Ha-Duong, T.; Cave, C.; Loiseau, P. GDP-mannose pyrophosphorylase A biologically validated target for drug development against leishmaniasis (2019), Front. Cell. Infect. Microbiol., 9, 186 .
[Gogoi 2020] Gogoi, P.; Mordina, P.; Kanaujia, S.P. Exploiting the rationale behind substrate recognition by promiscuous thermophilic NDP-sugar pyrophosphorylase for expanding glycorandomization an in silico study (2020), J. Biomol. Struct. Dyn., 39, 6099-6111.